Text mining of the figure suggests these Homo sapiens genes: PDK2, PDP2, PDPR

Caption: a) Figure adapted from REACTOME pathway browser []. Highlighted in red are protein complexes that carry LoF variants in INTERVAL WES or WGS. b) List of genes, consequences and allele count (AC) of LoF variants in the different protein complexes in the pathway.
Paper: The influence of rare variants in circulating metabolic biomarkers. Fernando Riveros-Mckay, et al. PLoS Genet. 2020 Mar;16(3):e1008605. PMC7108731, F1
Pathway figure: Influence of rare variants in circulating metabolic biomarkers
